An enzyme class
Reactions measured:
- NADH + H+ + Benzamidoxime <-> NAD+ + H2O + Benzamidine
- L-Cysteine + 1,4-Dithiothreitol <-> L-Alanine + Hydrogen sulfide + Oxidized dithiothreitol

EC 2.8.1.9, molybdenum cofactor sulfurtransferase (SABIO-RK enzyme)
Other names: L-cysteine:molybdenum cofactor sulfurtransferase; molybdenum cofactor sulfurase; ABA3; HMCS; MoCo sulfurase; MoCo sulfurtransferase
Class: Transferases > Transferring sulfur-containing groups > Sulfurtransferases